Reaction: beta-D-ribofuranose (MNXM3548) = aldehydo-D-ribose (MNXM732918)
Mass and charge balanced.
Compounds:
- beta-D-ribofuranose (MNXM3548; chebi:47002), C5H10O5, charge 0, SMILES OC[C@H]1O[C@@H](O)[C@H](O)[C@@H]1O
- aldehydo-D-ribose (MNXM732918; chebi:47014), C5H10O5, charge 0, SMILES O=C[C@H](O)[C@H](O)[C@H](O)CO

The same reaction in each source database:
- MetaCyc: beta-D-ribofuranose <=> aldehydo-D-ribose
- ModelSEED: beta-D-Ribofuranose = RIBOSE

Names: RXN0-5305.c

Source identifiers: MetaCyc RXN0-5305, ModelSEED rxn26306
MetaNetX MNXR150195
